An enzyme

The enzyme described above: Transferred to 1.2.98.1
EC 1.2.99.4
Class: Oxidoreductases > Acting on the aldehyde or oxo group of donors > With unknown physiological acceptors

[Comment]
Transferred entry: formaldehyde dismutase. Now EC 1.2.98.1, formaldehyde dismutase.

[History]
EC 1.2.99.4 created 1986, modified 2012, deleted 2015
